N-Acetyl-D-glucosaminyl-N-acetylmuramoyl-L-Ala-D-glutamyl-6-carboxy- L-lysyl-D-alanine (cpd02984) in ModelSEED biochemistry

formula C37H59N7O21, charge -2, mass 937.0; SMILES CC(=O)N[C@@H]1[C@@H](OC(C)C(=O)N[C@@H](C)C(=O)N[C@H](CCC(=O)N[C@@H](CCCC([NH3+])C(=O)[O-])C(=O)N[C@H](C)C(=O)[O-])C(=O)[O-])[C@H](O[C@@H]2O[C@H](CO)[C@@H](O)[C@H](O)[C@H]2NC(C)=O)[C@@H](CO)O[C@@H]1O; InChIKey BLHSZJFFDPSTHR-FZNRESIQSA-L

Synonyms: N-acetyl-D-glucosaminyl-N-acetylmuramoyl-L-alanyl-D-glutamyl-6-carboxy-L-lysyl-D-alanine; N-Acetyl-D-glucosaminyl-N-acetylmuramoyl-L-Ala-D-glutamyl-6-carboxy-L-lysyl-D-alanine

KEGG C04904; MetaCyc CPD-13359

Formed in:
- H2O [inside] + ATP [inside] + N-Acetyl-D-glucosaminyl-N-acetylmuramoyl-L-Ala-D-glutamyl-6-carboxy- L-lysyl-D-alanine [outside] => ADP [inside] + Phosphate [inside] + H+ [inside] + N-Acetyl-D-glucosaminyl-N-acetylmuramoyl-L-Ala-D-glutamyl-6-carboxy- L-lysyl-D-alanine [inside] (rxn18645, EC 3.6.3.23)
Consumed in:
- H2O + N-Acetyl-D-glucosaminyl-N-acetylmuramoyl-L-Ala-D-glutamyl-6-carboxy- L-lysyl-D-alanine <=> D-Alanine + N-Acetyl-D-glucosaminyl-N-acetylmuramoyl-L-Ala-D-glutamyl-6-carboxy- L-lysine (rxn18066, EC 3.4.17.13)